Left side:
- dopamine [dopaminium(1+)] (outside): CHEBI:59905; formula C8H12NO2, charge 1; SMILES [NH3+]CCc1ccc(O)c(O)c1
- chloride (outside): CHEBI:17996; formula Cl, charge -1; SMILES [Cl-]
- 2 x Na(+) [sodium(1+)] (outside): CHEBI:29101; formula Na, charge 1; SMILES [Na+]
Right side:
- dopamine [dopaminium(1+)] (inside): CHEBI:59905; formula C8H12NO2, charge 1; SMILES [NH3+]CCc1ccc(O)c(O)c1
- chloride (inside): CHEBI:17996; formula Cl, charge -1; SMILES [Cl-]
- 2 x Na(+) [sodium(1+)] (inside): CHEBI:29101; formula Na, charge 1; SMILES [Na+]
Reaction SMILES (left to right): [NH3+]CCC1=CC=C(O)C(O)=C1.[Cl-].[Na+].[Na+]>>[NH3+]CCC1=CC=C(O)C(O)=C1.[Cl-].[Na+].[Na+]
Status: approved, transport across a membrane, chemically balanced.

Enzymes curated in Swiss-Prot (8 proteins, 5 organisms):
- Homo sapiens (Human): SLC6A2, Sodium-dependent noradrenaline transporter (P23975; experimental; PMID:8125921); SLC6A3, Sodium-dependent dopamine transporter (Q01959; experimental; PMID:39112701)
- Rattus norvegicus (Rat): Slc6a3, Sodium-dependent dopamine transporter (P23977; experimental; PMID:8125921)
- Bos taurus (Bovine): SLC6A3, Sodium-dependent dopamine transporter (P27922; by similarity); SLC6A2, Sodium-dependent noradrenaline transporter (P51143; by similarity)
- Macaca fascicularis (Crab-eating macaque) (Cynomolgus monkey): SLC6A3, Sodium-dependent dopamine transporter (Q9GJT6; by similarity)
- Mus musculus (Mouse): Slc6a2, Sodium-dependent noradrenaline transporter (O55192; by similarity); Slc6a3, Sodium-dependent dopamine transporter (Q61327; by similarity)

Literature: PMID:11093780, PMID:8125921

These participants make up RHEA:70931: dopamine(out) + chloride(out) + 2 Na(+)(out) = dopamine(in) + chloride(in) + 2 Na(+)(in)
Gene Ontology function: GO:0005330 dopamine:sodium symporter activity
